Curated chemical-gene interactions, Comparative Toxicogenomics Database
Organism: Mus musculus

Interactions in context:
- the compound inhibits the reaction [Adenosine Triphosphate inhibits the reaction [Lipopolysaccharides results in increased expression of IL1A protein]] (PMID 26068648)
- the compound inhibits the reaction [[Lipopolysaccharides co-treated with Adenosine Triphosphate] results in increased secretion of IL1A protein] (PMID 26068648)
- the compound inhibits the reaction [Adenosine Triphosphate inhibits the reaction [Lipopolysaccharides results in increased expression of IL1B protein]] (PMID 26068648)
- the compound inhibits the reaction [[Lipopolysaccharides co-treated with Adenosine Triphosphate] results in increased secretion of IL1B protein] (PMID 26068648)

Effects on cell and tissue processes:
- the compound inhibits the reaction [TAC1 protein modified form results in increased positive regulation of neuron death], in Myenteric Plexus, Neurons (PMID 30116771)

Compound: (N-(1-(((cyanoimino)(5-quinolinylamino) methyl) amino)-2,2-dimethylpropyl)-2-(3,4-dimethoxyphenyl)acetamide) (MeSH C515928)
